retina development enabled by cep290 (D.rerio)
GO-CAM causal activity model. Organism: Danio rerio.

Activities:
1. activity of cep290 [mutant phenotype: PMID 35692607]
   is causally upstream of or within retina layer formation [mutant phenotype: PMID 35692607]

2. activity of cep290 [mutant phenotype: PMID 35692607]
   is causally upstream of or within regulation of retinal cell programmed cell death [mutant phenotype: PMID 35692607]

Gene products: cep290